AlbA, Cyclic dipeptide oxidase (MITE MITE0000193; uniprot Q8GED9, genpept AAN07907.1)

Organism: Streptomyces noursei ATCC 11455
Cluster: albonoursin (MIBiG BGC0000851)
Cofactors: Flavin mononucleotide

Reaction 1: dehydrogenation. Dehydrogenates cyclo(L-Phe-L-Leu) in the scope of the albonoursin biosynthetic pathway
  CC(C)CC1NC(=O)C(Cc2ccccc2)NC1=O => CC(C)C=c1[nH]c(=O)c(=Cc2ccccc2)[nH]c1=O (Generation of the bis-dehydro cyclo(L-Phe-L-Leu))
  reaction SMARTS: [#6:1]-[#6:2](-[#6:19])-[#6:3]-[#6:4]1-[#7:18]-[#6:16](=[#8:17])-[#6:8](-[#6:9]-[#6:10]2:[#6:15]:[#6:14]:[#6:13]:[#6:12]:[#6:11]:2)-[#7:7]-[#6:5]-1=[#8:6]>>[#6:1]-[#6:2](-[#6:19])-[#6:3]=[#6:4]1-[#6:5](=[#8:6])-[#7:7]-[#6:8](=[#6:9]-[#6:10]2:[#6:11]:[#6:12]:[#6:13]:[#6:14]:[#6:15]:2)-[#6:16](=[#8:17])-[#7:18]-1
  Rhea 35531, EC 1.3.3.13
  evidence: In vitro assay; doi:10.1046/j.1432-1327.2001.02038.x
Reaction 2: dehydrogenation. Alternative substrate cyclo(L-Trp-L-Trp)
  O=C1NC(Cc2c[nH]c3ccccc23)C(=O)NC1Cc1c[nH]c2ccccc12 => O=c1[nH]c(=Cc2c[nH]c3ccccc23)c(=O)[nH]c1=Cc1c[nH]c2ccccc12 (Generation of the bis-dehydro cyclo(L-Trp-L-Trp))
  reaction SMARTS: [#6:19](-[#6:20]1-[#7:28]-[#6:26](=[#8:27])-[#6:24](-[#6:25]-[#6:10]2:[#6:18]:[nH1:17]:[#6:16]3:[#6:11]:2:[#6:12]:[#6:13]:[#6:14]:[#6:15]:3)-[#7:23]-[#6:21]-1=[#8:22])-[#6:1]1:[#6:2]:[nH1:3]:[#6:4]2:[#6:9]:1:[#6:8]:[#6:7]:[#6:6]:[#6:5]:2>>[#6:19](=[#6:20]1-[#7:28]-[#6:26](=[#8:27])-[#6:24](=[#6:25]-[#6:10]2:[#6:18]:[nH1:17]:[#6:16]3:[#6:11]:2:[#6:12]:[#6:13]:[#6:14]:[#6:15]:3)-[#7:23]-[#6:21]-1=[#8:22])-[#6:1]1:[#6:2]:[nH1:3]:[#6:4]2:[#6:9]:1:[#6:8]:[#6:7]:[#6:6]:[#6:5]:2
  evidence: In vitro assay; doi:10.1046/j.1432-1327.2001.02038.x
Reaction 3: dehydrogenation. Alternative substrate cyclo(L-Leu-L-Ala)
  CC(C)CC1NC(=O)C(C)NC1=O => C=c1[nH]c(=O)c(=CC(C)C)[nH]c1=O (Generation of the bis-dehydro cyclo(L-Leu-L-Ala))
  reaction SMARTS: [#6:1](-[#6:5]1-[#7:13]-[#6:11](=[#8:12])-[#6:9](-[#6:10])-[#7:8]-[#6:6]-1=[#8:7])-[#6:2](-[#6:4])-[#6:3]>>[#6:1](=[#6:5]1-[#7:13]-[#6:11](=[#8:12])-[#6:9](=[#6:10])-[#7:8]-[#6:6]-1=[#8:7])-[#6:2](-[#6:4])-[#6:3]
  evidence: In vitro assay; doi:10.1046/j.1432-1327.2001.02038.x

References: doi:10.1046/j.1432-1327.2001.02038.x, doi:10.1038/s41467-024-48030-9